# TCL1(trimer)-AKT1 complex

Organism: Homo sapiens
Source: CORUM
Cell line: HEK 293T cells
Purification: two hybrid; coimmunoprecipitation
Reference: PMID 10983986

TCL1 forms trimers which associate with AKT1 and binds to AKT PH domain.TCL1 increases Akt kinase activity and as a consequence enhances substrate phosphorylation.It stabilizes the mitochondrial transmembrane potential and enhances cell proliferation and survival.

Subunits (2):
- AKT1 (AKT serine/threonine kinase 1): RAC-alpha serine/threonine-protein kinase
- TCL1A (TCL1 family AKT coactivator A): T-cell leukemia/lymphoma protein 1A; 3 copies

Functions: kinase activator activity
